Mifepristone (part 1 of 2)
Homo sapiens, Comparative Toxicogenomics Database, MeSH D015735

Mifepristone results in increased expression of mRNA:
- ABLIM1, ACLY, AIMP1, ANKRD10, ANXA1, ARHGAP28, ARL6IP1, AXIN2, BID, BNIP2, BTK, C1QTNF6, CABIN1, CD69, CDH1, CDH11, CDK1, CLEC2B, CMTM6, CPZ, CTNNAL1, CTNNB1, CX3CL1, CXCL12, CXCL5, DCN, DIO2, DNAJB9, EDNRB, ENC1, EPB41L3, ESM1, F13A1, FOXN3, FZD10, FZD4, FZD6, FZD9, GJA1, GSTA1, HDAC2, HIGD1A, HSPA13, HTR2B, IGFBP3, IL13RA2, INHBA, ITGA6, KDELR2, KIF27, KIZ, KLHL6, LAMC2, LUM, LXN, MAML3, MAP1B, MAPK6, MARCKSL1, MMD, MMP10, MMP14, MMP16, MMP3, MMP7, NEURL1, NOVA1, NTN4, NUBP2, OSTM1, P2RY14, PLAT, PLD1, PLOD2, PLXDC2, PPP1R1C, PPP2R3A, PPT2, PRL, PSMC6, PTBP2, PTGIR, PTPRK, RAP1B, RB1CC1, RNF146, RPL39, RPS10, SEC23IP, SEC62, SENP1, SERF2, SESN3, SFRP1, SGIP1, SMURF2, SNX2, SOX9, SPAG1, SRPX2, ST6GALNAC2, STMN2, SVIL, TEK, THBS1, THRB, TIMM17A, TJP1, TNFRSF1A, TRIB2, TSC22D1, UQCRB, WNT5A, ZNF22 (PMID 17584828)
- BAX, FASLG (PMID 16009178)
- CDKN1B, FOXL2 (PMID 34537908)
- ABCC3 (PMID 14570758)
- CYP3A4 (PMID 12235278)
- GREB1 (PMID 33405908)
- HSD11B2 (PMID 18032417)
- NR1I3 (PMID 16608920)
- NR3C1 (PMID 25056680)

Mifepristone results in decreased expression of mRNA:
- ABCC8, ACKR3, ACTB, ADGRG1, ADIRF, ALDH3B2, ALDOC, ANPEP, APOC1, ARL4D, B3GAT3, B3GNT6, BCAT2, BSCL2, CAPN5, CCL13, CCL3, CCL8, CD36, CKB, CNTNAP1, COL2A1, COL4A5, COL4A6, CRISPLD2, CST7, CXCL1, CXCL13, CYP4B1, DDIT4, EXOSC5, FAH, FBLN1, FBXO46, FLRT2, FSTL3, GMPPA, GRIA1, GSTT2, HLA-DOB, HPGD, HSD17B6, HSD17B8, IGFBP5, KMT2D, LAMA2, LAMA3, LDOC1, LMCD1, MPZL1, MTA1, MYC, NDP, NQO1, PAGE4, PAQR7, PC, PEMT, POLD2, PRODH, PTGDS, PTGS1, RARG, REEP2, REEP6, RHOG, RPRM, S100A6, SEPTIN4, SERPINE1, SERPINF1, SLC22A3, SLC27A5, SLC43A1, SLC7A4, SLIT3, SNX12, SRPX, STAR, SYNGR1, TH, THRA, TIPARP, TXLNA (PMID 17584828)
- BCL2 (PMID 16009178)
- MIR17 (PMID 34537908)
- NR3C1 (PMID 25110054)
- PIBF1 (PMID 17701593)

Mifepristone results in decreased expression of protein:
- CAMP, DEFA1, DEFA3, IRAK2, IRAK4, PIBF1, TLR7 (PMID 17701593)
- CCNA2, CDK1, E2F1 (PMID 17545545)
- BCL2, CASP3 (PMID 16525653)
- BDNF (PMID 17464718)
- CD4 (PMID 20363256)
- MKI67 (PMID 18579510)
- NOS3 (PMID 18710710)
- NR3C1 (PMID 25110054)
- PGR (PMID 22266097)
- VEGFA (PMID 16638347)

Mifepristone results in increased activity of protein:
- AHR, NR1I2 (PMID 26187274)
- ABCC3 (PMID 14570758)
- CASP3 (PMID 16525653)
- NR3C1 (PMID 16608920)
- RB1 (PMID 15297425)

Mifepristone results in increased expression of protein:
- CDKN1B, FOXL2 (PMID 34537908)
- BAX (PMID 16638347)
- HSD11B2 (PMID 18032417)
- HSD3B1 (PMID 31771930)

Mifepristone results in decreased activity of protein:
- ABCB11 (PMID 23956101)
- AR (PMID 21543282)
- CYP3A4 (PMID 15860655)
- PGR (PMID 15870863)

Mifepristone binds to protein:
- AR (PMID 15308689)
- NR3C1 (PMID 15705660)

Mifepristone affects the localization of protein:
- BAX (PMID 16009178)

Mifepristone results in decreased secretion of protein:
- IL6 (PMID 16134523)

Mifepristone results in increased cleavage of protein:
- PARP1 (PMID 16525653)

Mifepristone affects the activity of protein:
- PGR (PMID 1544902)

Interactions in context:
- ABCB1 protein affects the reaction [Mifepristone results in decreased transport of calcein AM] (PMID 30217652)
- Mifepristone inhibits the reaction [ABCB11 protein results in increased transport of Taurocholic Acid] (PMID 24014644)
- [Mifepristone results in increased activity of NR1I2 protein] which results in increased expression of ABCC3 mRNA (PMID 14570758)
- ABCG2 protein affects the reaction [Mifepristone results in decreased transport of pheophorbide a] (PMID 30217652)
- Mifepristone inhibits the reaction [Hydrocortisone results in increased expression of ACKR1 mRNA] (PMID 25763180)
- Mifepristone inhibits the reaction [Progesterone results in increased expression of ADAMTS1 mRNA] (PMID 17018655)
- Mifepristone inhibits the reaction [Progesterone results in increased expression of ADAMTS1 protein] (PMID 17018655)
- Mifepristone inhibits the reaction [[Dexamethasone co-treated with Rosiglitazone co-treated with 1-Methyl-3-isobutylxanthine co-treated with INS protein] results in increased expression of and results in increased secretion of ADIPOQ protein] (PMID 29782964)
- Mifepristone inhibits the reaction [Rosiglitazone results in increased activity of ADIPOR2 promoter] (PMID 16609881)
- Mifepristone inhibits the reaction [Dexamethasone results in decreased expression of AHR mRNA] (PMID 19022236)
- Mifepristone inhibits the reaction [Dexamethasone results in decreased expression of AHR protein] (PMID 19022236)
- Mifepristone inhibits the reaction [Dexamethasone promotes the reaction [EGFR protein binds to ANXA1 protein modified form]] (PMID 10807665)
- Mifepristone inhibits the reaction [Dexamethasone results in increased localization of ANXA1 protein modified form] (PMID 10807665)
- Mifepristone inhibits the reaction [Dexamethasone results in increased phosphorylation of and results in increased expression of ANXA1 protein] (PMID 10807665)
- Mifepristone inhibits the reaction [Hydrocortisone results in increased expression of ANXA1 mRNA] (PMID 25763180)
- Mifepristone inhibits the reaction [Hydrocortisone results in decreased expression of APOB mRNA] (PMID 31075344)
- Mifepristone binds to and results in decreased activity of AR protein (PMID 25752796)
- Mifepristone binds to and results in decreased activity of AR protein mutant form (PMID 11956172)
- [Mifepristone binds to AR protein] promotes the reaction [CREBBP protein binds to KLK3 enhancer] (PMID 15308689)
- [Mifepristone binds to AR protein] promotes the reaction [CREBBP protein binds to KLK3 promoter] (PMID 15308689)
- [Mifepristone binds to AR protein] promotes the reaction [NCOA2 protein binds to KLK3 enhancer] (PMID 15308689)
- [Mifepristone binds to AR protein] promotes the reaction [NCOA2 protein binds to KLK3 promoter] (PMID 15308689)
- [Mifepristone binds to AR protein] promotes the reaction [NCOR1 protein binds to KLK3 promoter] (PMID 15308689)
- [Mifepristone binds to AR protein] which binds to KLK3 enhancer (PMID 15308689)
- [Mifepristone binds to AR protein] which binds to KLK3 promoter (PMID 15308689)
- Mifepristone inhibits the reaction [Fludrocortisone results in increased activity of AR protein mutant form] (PMID 11956172)
- Mifepristone inhibits the reaction [Flutamide results in increased activity of AR protein mutant form] (PMID 11956172)
- Mifepristone inhibits the reaction [Metribolone binds to and results in increased activity of AR protein] (PMID 15589981)
- Mifepristone inhibits the reaction [Metribolone results in increased activity of AR protein] (PMID 18324785)
- Mifepristone inhibits the reaction [Metribolone results in increased activity of AR protein mutant form] (PMID 11956172)
- Mifepristone inhibits the reaction [Dexamethasone inhibits the reaction [EGF protein promotes the reaction [EGFR protein binds to ARAF protein]]] (PMID 10807665)
- Mifepristone inhibits the reaction [Progesterone results in increased expression of ATF3 mRNA] (PMID 15674352)
- Mifepristone inhibits the reaction [Dexamethasone results in increased expression of ATG14 protein] (PMID 33359579)
- Mifepristone inhibits the reaction [Dexamethasone results in increased expression of BCL2] (PMID 21244764)
- Mifepristone inhibits the reaction [Dexamethasone results in increased expression of BIRC5] (PMID 21244764)
- Mifepristone inhibits the reaction [Dexamethasone inhibits the reaction [Genistein results in increased expression of CA12 mRNA]] (PMID 25136773)
- [Etoposide co-treated with Mifepristone] results in increased activity of CASP3 protein (PMID 30217652)
- [Mifepristone co-treated with NFE2L2 protein] inhibits the reaction [Paraquat results in increased expression of CASP3 mRNA] (PMID 22736252)
- Mifepristone inhibits the reaction [Dexamethasone inhibits the reaction [TNFSF10 protein results in increased activity of CASP3 protein]] (PMID 17070682)
- Mifepristone inhibits the reaction [Rifampin inhibits the reaction [FAS protein results in increased activity of CASP3 protein]] (PMID 12645856)
- Mifepristone inhibits the reaction [Dexamethasone inhibits the reaction [TNFSF10 protein results in increased activity of CASP8 protein]] (PMID 17070682)
- Mifepristone inhibits the reaction [Rifampin inhibits the reaction [FAS protein results in increased activity of CASP8 protein]] (PMID 12645856)
- [Mifepristone co-treated with NFE2L2 protein] inhibits the reaction [Paraquat results in increased expression of CASP9 mRNA] (PMID 22736252)
- [Mifepristone co-treated with NFE2L2 protein] inhibits the reaction [Paraquat results in decreased activity of CAT protein] (PMID 22736252)
- Mifepristone inhibits the reaction [Progesterone results in increased expression of CAV1 mRNA] (PMID 15674352)
- Mifepristone inhibits the reaction [Dexamethasone results in decreased expression of CCND1 protein] (PMID 18097517)
- Mifepristone inhibits the reaction [CDK2 protein binds to CCNE1 protein] (PMID 17545545)
- Mifepristone results in decreased expression of and results in decreased localization of CCNE1 protein (PMID 17545545)
- Mifepristone inhibits the reaction [[Dexamethasone co-treated with CD28 protein] results in increased expression of NFKBIA mRNA] (PMID 20363256)
- Mifepristone inhibits the reaction [Dexamethasone inhibits the reaction [CD28 protein results in increased secretion of IFNG protein]] (PMID 20363256)
- Mifepristone inhibits the reaction [Dexamethasone inhibits the reaction [CD28 protein results in increased secretion of IL2 protein]] (PMID 20363256)
- Mifepristone inhibits the reaction [Dexamethasone inhibits the reaction [CD28 protein results in increased secretion of TNF protein]] (PMID 20363256)
- Mifepristone inhibits the reaction [[rimexolone co-treated with CD28 protein] results in increased expression of NFKBIA mRNA] (PMID 20363256)
- Mifepristone inhibits the reaction [rimexolone inhibits the reaction [CD28 protein results in increased secretion of IFNG protein]] (PMID 20363256)
- Mifepristone inhibits the reaction [rimexolone inhibits the reaction [CD28 protein results in increased secretion of IL2 protein]] (PMID 20363256)
- Mifepristone inhibits the reaction [rimexolone inhibits the reaction [CD28 protein results in increased secretion of TNF protein]] (PMID 20363256)
- Mifepristone inhibits the reaction [Dexamethasone results in increased expression of CD36 mRNA] (PMID 35589016)
- Mifepristone inhibits the reaction [Dexamethasone results in increased expression of CD36 protein] (PMID 35589016)
- Mifepristone inhibits the reaction [Dexamethasone results in decreased expression of CD4 protein] (PMID 20363256)
- Mifepristone inhibits the reaction [rimexolone results in decreased expression of CD4 protein] (PMID 20363256)
- Mifepristone inhibits the reaction [[diethyl phthalate co-treated with Lipopolysaccharides] results in decreased expression of CD86 protein] (PMID 36113621)
- Mifepristone inhibits the reaction [[perfluorooctane sulfonic acid co-treated with Lipopolysaccharides] results in decreased expression of CD86 protein] (PMID 36113621)
- Mifepristone inhibits the reaction [Tetrachlorodibenzodioxin results in increased phosphorylation of CDC25C protein] (PMID 22266097)
- Mifepristone inhibits the reaction [Tetrachlorodibenzodioxin results in increased phosphorylation of CDK1 protein] (PMID 22266097)
- Mifepristone promotes the reaction [CDK2 protein binds to CDKN1B protein] (PMID 17545545)
- Mifepristone promotes the reaction [CDKN1A protein binds to and results in decreased activity of CDK2 protein] (PMID 17545545)
- Mifepristone promotes the reaction [CDKN1B protein binds to and results in decreased activity of CDK2 protein] (PMID 17545545)
- Mifepristone results in decreased localization of and results in decreased expression of CDK2 protein (PMID 17545545)
- Mifepristone inhibits the reaction [Tetrachlorodibenzodioxin results in decreased expression of CDKN1A protein] (PMID 22266097)
- Mifepristone results in increased expression of and results in increased localization of CDKN1A protein (PMID 17545545)
- Mifepristone inhibits the reaction [Dexamethasone results in decreased expression of CDKN1B mRNA] (PMID 34537908)
- Mifepristone inhibits the reaction [Dexamethasone results in decreased expression of CDKN1B protein] (PMID 34537908)
- Mifepristone inhibits the reaction [[Medroxyprogesterone Acetate co-treated with Estradiol] results in increased expression of CDKN1B protein] (PMID 17283133)
- Mifepristone inhibits the reaction [Tetrachlorodibenzodioxin results in decreased expression of CDKN1B protein] (PMID 22266097)
- Mifepristone results in increased expression of and results in increased localization of CDKN1B protein (PMID 17545545)
- Mifepristone inhibits the reaction [Hydrocortisone results in increased expression of CEBPA mRNA] (PMID 30528684)
- Mifepristone affects the reaction [Hydrocortisone affects the expression of CEBPB mRNA] (PMID 30528684)
- Mifepristone inhibits the reaction [Dexamethasone results in increased expression of CFLAR] (PMID 21244764)
- Mifepristone inhibits the reaction [Rifampin inhibits the reaction [FAS protein results in increased expression of CFLAR protein modified form]] (PMID 12645856)
- Mifepristone inhibits the reaction [Progesterone affects the expression of CP mRNA] (PMID 22414680)
- Mifepristone inhibits the reaction [Hydrocortisone results in decreased susceptibility to CXCL8 protein] (PMID 7522859)
- Mifepristone inhibits the reaction [[perfluorooctane sulfonic acid co-treated with Lipopolysaccharides] results in decreased expression of CXCL8 protein] (PMID 36113621)
- Mifepristone inhibits the reaction [Progesterone inhibits the reaction [[Estradiol co-treated with TNF protein] results in increased expression of CXCL8 mRNA]] (PMID 15866594)
- [Mifepristone co-treated with NFE2L2 protein] inhibits the reaction [Paraquat results in increased expression of CYCS mRNA] (PMID 22736252)
- Mifepristone inhibits the reaction [Hydrocortisone results in decreased expression of CYP11A1 mRNA] (PMID 34454011)
- [Dexamethasone co-treated with Mifepristone] promotes the reaction [Methylcholanthrene results in increased activity of CYP1A1 protein] (PMID 19022236)
- [Dexamethasone co-treated with Mifepristone] results in increased activity of CYP1A1 protein (PMID 19022236)
- [Dexamethasone co-treated with Mifepristone] promotes the reaction [Methylcholanthrene results in increased activity of CYP1A2 protein] (PMID 19022236)
- [Dexamethasone co-treated with Mifepristone] results in increased activity of CYP1A2 protein (PMID 19022236)
- Mifepristone inhibits the reaction [Dexamethasone promotes the reaction [Methylcholanthrene results in increased expression of CYP1A2 mRNA]] (PMID 19022236)
- Mifepristone inhibits the reaction [Dexamethasone promotes the reaction [Tetrachlorodibenzodioxin results in increased expression of CYP1A2 mRNA]] (PMID 19022236)
- Mifepristone inhibits the reaction [Dexamethasone results in increased expression of CYP2A6 mRNA] (PMID 17978169)
- Mifepristone inhibits the reaction [Dexamethasone results in increased expression of CYP2A6 protein] (PMID 17978169)
- [Mifepristone results in increased activity of NR1I3 protein alternative form] which results in increased expression of CYP2B6 mRNA (PMID 17041008)
- Mifepristone inhibits the reaction [CYP3A4 protein results in increased hydroxylation of Midazolam] (PMID 22652334)
- Mifepristone inhibits the reaction [CYP3A4 protein results in increased hydroxylation of Testosterone] (PMID 22652334)
- Mifepristone inhibits the reaction [CYP3A4 protein results in increased metabolism of Midazolam] (PMID 16049126)
- Mifepristone inhibits the reaction [CYP3A4 protein results in increased oxidation of 7-benzyloxy-4-trifluoromethylcoumarin] (PMID 19299527)
- Mifepristone inhibits the reaction [NR3C1 protein promotes the reaction [Dexamethasone results in increased expression of CYP3A4 mRNA]] (PMID 10219967)
- [Mifepristone results in increased activity of NR1I2 protein] which results in increased expression of CYP3A4 mRNA (PMID 17041008)
- NR1I2 protein promotes the reaction [Mifepristone results in increased expression of CYP3A4 mRNA] (PMID 12235278)
- Mifepristone inhibits the reaction [Beclomethasone results in increased expression of CYP3A5 mRNA] (PMID 12538830)
- Mifepristone inhibits the reaction [Budesonide results in increased expression of CYP3A5 mRNA] (PMID 12538830)
- Mifepristone inhibits the reaction [Dexamethasone results in increased expression of CYP3A5 mRNA] (PMID 12538830)
- Mifepristone inhibits the reaction [Dexamethasone results in increased expression of CYP4Z1 mRNA] (PMID 15797250)
- Mifepristone inhibits the reaction [Progesterone results in increased expression of CYP4Z1 mRNA] (PMID 15797250)
- Mifepristone inhibits the reaction [Progesterone results in increased expression of DEPP1 mRNA] (PMID 16123073)
- Mifepristone inhibits the reaction [Dexamethasone results in increased expression of DGCR8 mRNA] (PMID 32234517)
- Mifepristone promotes the reaction [Progesterone affects the expression of DHRS3 mRNA] (PMID 22414680)
- Mifepristone inhibits the reaction [Dexamethasone results in increased expression of DKK1 mRNA] (PMID 22048647)
- Mifepristone inhibits the reaction [Progesterone results in increased expression of DKK1 mRNA] (PMID 16449346)
- Mifepristone inhibits the reaction [Progesterone results in increased expression of DKK1 protein] (PMID 16449346)
- Mifepristone inhibits the reaction [Progesterone results in increased expression of DLC1 mRNA] (PMID 15674352)
- [Mifepristone co-treated with Dexamethasone] results in decreased expression of DUSP1 mRNA (PMID 34273429)
- Mifepristone inhibits the reaction [Dexamethasone inhibits the reaction [EGF protein promotes the reaction [EGFR protein binds to GRB2 protein]]] (PMID 10807665)
- Mifepristone inhibits the reaction [Dexamethasone inhibits the reaction [EGF protein promotes the reaction [EGFR protein binds to HRAS protein]]] (PMID 10807665)
- Mifepristone inhibits the reaction [Dexamethasone inhibits the reaction [EGF protein results in increased phosphorylation of MAP2K1 protein]] (PMID 10807665)
- Mifepristone inhibits the reaction [Dexamethasone inhibits the reaction [EGF protein results in increased phosphorylation of MAPK3 protein]] (PMID 10807665)
- Mifepristone inhibits the reaction [Dexamethasone inhibits the reaction [EGF protein results in increased phosphorylation of MAPK8 protein]] (PMID 10807665)
- Mifepristone inhibits the reaction [Progesterone promotes the reaction [EGF protein results in increased phosphorylation of MAPK1 protein]] (PMID 16175315)
- Mifepristone inhibits the reaction [Progesterone promotes the reaction [EGF protein results in increased phosphorylation of MAPK3 protein]] (PMID 16175315)
- Mifepristone inhibits the reaction [16 alpha-ethyl-21-hydroxy-19-nor-4-pregnene-3,20-dione results in increased expression of ELF5 protein] (PMID 20519331)
- Mifepristone binds to and results in decreased activity of ESR2 protein (PMID 25752796)
- Mifepristone inhibits the reaction [Progesterone results in increased expression of F3 protein] (PMID 15562024)
- [Mifepristone co-treated with Rosiglitazone co-treated with 1-Methyl-3-isobutylxanthine co-treated with INS protein] results in increased expression of FABP4 protein (PMID 29782964)
- Mifepristone inhibits the reaction [[Dexamethasone co-treated with Rosiglitazone co-treated with 1-Methyl-3-isobutylxanthine co-treated with INS protein] results in increased expression of FABP4 protein] (PMID 29782964)
- Mifepristone inhibits the reaction [Dexamethasone results in increased expression of FABP4 protein] (PMID 24418828, 27003841)
- Mifepristone inhibits the reaction [Rifampin inhibits the reaction [FAS protein results in increased expression of FASLG protein]] (PMID 12645856)
- Mifepristone inhibits the reaction [Dexamethasone results in increased expression of FASN mRNA] (PMID 34273429)
- Mifepristone inhibits the reaction [Norethynodrel results in increased activity of FASN protein] (PMID 15870863)
- Mifepristone inhibits the reaction [Medroxyprogesterone Acetate results in increased expression of FBLN1 mRNA] (PMID 15774544)
- Mifepristone inhibits the reaction [Dexamethasone results in increased expression of FGF21 mRNA] (PMID 28088388)
- Mifepristone inhibits the reaction [Dexamethasone results in increased expression of FKBP5 mRNA] (PMID 17690134)
- Mifepristone inhibits the reaction [Dexamethasone results in decreased expression of FOXL2 mRNA] (PMID 34537908)
- Mifepristone inhibits the reaction [Dexamethasone results in decreased expression of FOXL2 protein] (PMID 34537908)
- Mifepristone inhibits the reaction [Dexamethasone results in increased expression of FOXO1 protein] (PMID 33359579)
- Mifepristone inhibits the reaction [Tetrachlorodibenzodioxin results in decreased phosphorylation of FOXO3 protein] (PMID 22266097)
- [Mifepristone co-treated with Dexamethasone] results in decreased expression of G6PC1 mRNA (PMID 34273429)
- Mifepristone inhibits the reaction [Dexamethasone results in increased expression of G6PC1 protein] (PMID 34273429)
- Mifepristone inhibits the reaction [Progesterone affects the expression of GGTA1 mRNA] (PMID 22414680)
- Mifepristone inhibits the reaction [Hydrocortisone results in increased expression of GNPAT mRNA] (PMID 25763180)
- Fulvestrant inhibits the reaction [Mifepristone results in increased expression of GREB1 mRNA] (PMID 33405908)
- Mifepristone inhibits the reaction [Progesterone results in increased phosphorylation of GSK3B protein] (PMID 16882987)
- Mifepristone inhibits the reaction [Progesterone results in increased expression of HLA-E mRNA] (PMID 22490650)
- Mifepristone inhibits the reaction [Progesterone results in increased expression of HLA-F mRNA] (PMID 22490650)
- Mifepristone inhibits the reaction [Progesterone results in increased expression of HLA-G mRNA] (PMID 16210391, 22490650)
- Mifepristone inhibits the reaction [Progesterone results in increased expression of HLA-G protein] (PMID 16210391)
- Mifepristone inhibits the reaction [Hydrocortisone results in decreased expression of HMGCR mRNA] (PMID 31075344)
- Mifepristone inhibits the reaction [Dexamethasone results in increased expression of HNF4A mRNA] (PMID 19022236)
- Mifepristone inhibits the reaction [Medroxyprogesterone Acetate results in increased expression of HOXA10 mRNA] (PMID 21670700)
- Mifepristone inhibits the reaction [Dexamethasone results in increased expression of and results in increased activity of HPGD protein] (PMID 15680906)
- Mifepristone affects the reaction [Hydrocortisone affects the expression of HSD11B1 mRNA] (PMID 30528684)
- [Mifepristone binds to and results in decreased activity of NR3C1 protein] inhibits the reaction [[HSD11B1 protein results in increased activity of Cortisone] inhibits the reaction [sulforaphane results in increased activity of NFE2L2 protein]] (PMID 22606287)
- Mifepristone inhibits the reaction [bisphenol A results in increased expression of HSD11B1 mRNA] (PMID 23090578)
- Masoprocol promotes the reaction [Mifepristone results in increased activity of HSD11B2 protein] (PMID 18032417)
- Mifepristone inhibits the reaction [12-Hydroxy-5,8,10,14-eicosatetraenoic Acid results in decreased activity of HSD11B2 protein] (PMID 18032417)
- Mifepristone inhibits the reaction [Hydrocortisone results in decreased expression of HSD11B2 mRNA] (PMID 30528684)
- Mifepristone inhibits the reaction [Progesterone results in decreased activity of HSD11B2 protein] (PMID 18032417)
- Mifepristone inhibits the reaction [Progesterone results in decreased expression of HSD11B2 mRNA] (PMID 18032417)
- Mifepristone inhibits the reaction [Progesterone results in decreased expression of HSD11B2 protein] (PMID 18032417)
- Mifepristone inhibits the reaction [Medroxyprogesterone Acetate inhibits the reaction [Lipopolysaccharides results in increased expression of ICAM1 protein]] (PMID 15358673)
- Mifepristone inhibits the reaction [Progesterone inhibits the reaction [Lipopolysaccharides results in increased expression of ICAM1 protein]] (PMID 15358673)
- Mifepristone inhibits the reaction [Dydrogesterone results in decreased expression of IFNG protein] (PMID 16045524)
- Mifepristone inhibits the reaction [[Estradiol co-treated with Progesterone] results in increased secretion of IGF1 protein] (PMID 15809018)
- Mifepristone inhibits the reaction [Hydrocortisone results in decreased expression of IGF1 mRNA] (PMID 30528684)
- Mifepristone inhibits the reaction [Progesterone results in increased secretion of IGF1 protein] (PMID 15809018)
